Complex: RNA-directed RNA polymerase complex
Organism: Schizosaccharomyces pombe 972h-
Complex Portal accession: CPX-25780
Also called: RDR complex

RNA-dependent RNA polymerase activity required for the association of siRNAs with the RITS complex (CPX-25777) and for centromeric gene silencing. Synthesizes double-stranded RNA nascent transcripts from repetitive regions of the genome during S phase of the cell cycle. The RNase III–like enzyme Dcr1 (Q09884) then processes these double-stranded RNAs into siRNAs. The helicase hrr1 may increasie the processivity of rdp1 on its RNA templates.

Gene Ontology: siRNA-mediated pericentric heterochromatin formation (GO:0140727); RNA helicase activity (GO:0003724); nucleus (GO:0005634); RNA-directed RNA polymerase complex (GO:0031379); RNA-dependent RNA polymerase activity (GO:0003968)

Components:
- rdp1 (RNA-dependent RNA polymerase 1, UniProt O14227)
- hrr1 (Helicase required for RNAi-mediated heterochromatin assembly 1, UniProt O74465)
- cid12 (Poly(A) RNA polymerase cid12, UniProt O74518)

EC: 3.6.4.13, 2.7.7.48
Rhea reactions: RHEA:21248, RHEA:13065
Evidence: biological system reconstruction evidence based on inference from background scientific knowledge used in manual assertion (ECO:0005547)
References: PMID 15607976